Relations of Homo sapiens MARS2 in Comparative Toxicogenomics Database, through Pathway Commons
This database curates links between chemicals and genes. Its gene-to-gene pairs are inferred by rule, often only because both genes are linked to the same chemical, so the cited papers may not show a direct effect.

MARS2 has its expression controlled by PPARA [PMID 19710929].
MARS2 is affected by (-)-demecolcine [PMID 23649840]; 17beta-estradiol [PMID 23019147, 31614463]; 2,3,7,8-tetrachlorodibenzodioxine [PMID 20106945, 21215274, 21632981]; Delta(9)-tetrahydrocannabinol [PMID 29691375]; Lactic Acid [PMID 30851411]; Silver [PMID 26014281]; Vincristine [PMID 23649840]; aflatoxin B1 [PMID 27153756]; all-trans-retinoic acid [PMID 33167477]; atrazine [PMID 22378314]; benzo[a]pyrene [PMID 27901495]; cadmium atom [PMID 24376830]; cisplatin [PMID 27594783]; copper(II) sulfate [PMID 19549813]; dicrotophos [PMID 28302478]; dioxygen [PMID 26516004]; ethyl methanesulfonate [PMID 23649840]; formaldehyde [PMID 20655997, 23649840]; hydrogen peroxide [PMID 20044591]; methyl methanesulfonate [PMID 23649840]; methylmercury chloride [PMID 28001369]; pirinixic acid [PMID 19710929]; quercetin [PMID 21632981]; ribonucleotide; silicon dioxide [PMID 25895662].
MARS2 is affected by sodium arsenite [PMID 28595984, 34032870]; sulindac sulfide [PMID 16184548]; urethane [PMID 28818685]; valproic acid [PMID 23179753, 29154799].